# Hydroxysteroid dehydrogenase-like protein 2 (gene HSDL2, UniProt A4FUZ6, BMDBP01012)

Organism: Bos taurus
Type: enzyme
EC: 1.-.-.-
General function: Lipid transport and metabolism
Specific function: Has apparently no steroid dehydrogenase activity.

## Associated metabolites
NADP; NAD